# Dendritic cells activated

Organism: Homo sapiens
Source: LM22 leukocyte signature matrix

Signature genes expressed highest in this cell type (20):
- CCL22 (C-C motif chemokine ligand 22)
- CLIC2 (CLIC family member 2)
- LAMP3 (lysosome associated membrane protein 3)
- CCL17 (C-C motif chemokine ligand 17)
- ARHGAP22 (Rho GTPase activating protein 22)
- KYNU (kynureninase)
- ETV3 (ETS variant transcription factor 3)
- DHX58 (DExH-box helicase 58)
- PDCD1LG2 (programmed cell death 1 ligand 2)
- IL12B (interleukin 12B)
- CD80 (CD80 molecule)
- HTR2B (5-hydroxytryptamine receptor 2B)
- MAP3K13 (mitogen-activated protein kinase kinase kinase 13)
- RSAD2 (radical S-adenosyl methionine domain containing 2)
- CD86 (CD86 molecule)
- SLCO5A1 (solute carrier organic anion transporter family member 5A1)
- TMEM255A (transmembrane protein 255A)
- MSC (musculin)
- CHST7 (carbohydrate sulfotransferase 7)
- BIRC3 (baculoviral IAP repeat containing 3)
